MNXR116166: pterin deaminase

Reaction: a dihydroxypteridine (MNXM1134296) + NH4(+) (MNXM729302) = a 2-amino-4-hydroxypteridine (MNXM164420) + H(+) (MNXM1) + H2O (WATER)
Mass and charge balanced.
EC numbers: 3.5.4.11 (pterin deaminase)

The same reaction in each source database:
- MetaCyc PTERIN-DEAMINASE-RXN: H+ + a 2-amino-4-hydroxypteridine + H2O => a dihydroxypteridine + ammonium
